Caption: Figure represents the summary of the proposed mechanisms of the Hsp-mediated regulation of the apoptotic pathway. Hsp 70 and Hsp27 may block the apoptotic signalling at different stages.
Paper: Interaction Between Cell Death and Cell Proliferation in Cancer. Tihana Žanic Grubišic. EJIFCC. 2005 May;16(2):16-21. PMC6008970, F1
Pathway figure: Figure represents the summary of the proposed mechanisms of the Hsp-mediated regulation of the apoptotic pathway
